Active Mitogen-activated protein kinase 1 (Mitogen-activated protein kinase 1, MAPK1, UniProt P28482)

Organism: Homo sapiens
Cofactors: Magnesium, Phosphate
EC: 2.7.11.24

Reactions it takes part in
Inactive Mitogen-activated protein kinase 1 => Active Mitogen-activated protein kinase 1; catalysed by Active Dual specificity mitogen-activated protein kinase kinase 2
Inactive Mitogen-activated protein kinase 1 => Active Mitogen-activated protein kinase 1; catalysed by Active Dual specificity mitogen-activated protein kinase kinase 1

Function
Acts as a transcriptional repressor. Binds to a [GC]AAA[GC] consensus sequence. Repress the expression of interferon gamma-induced genes. Seems to bind to the promoter of CCL5, DMP1, IFIH1, IFITM1, IRF7, IRF9, LAMP3, OAS1, OAS2, OAS3 and STAT1. Transcriptional activity is independent of kinase activity